Organism: Aeropyrum pernix (strain ATCC 700893 / DSM 11879 / JCM 9820 / NBRC 100138 / K1)

Sub-pathway: S-adenosylmethioninamine from S-adenosyl-L-methionine
Step 1 of 1: S-adenosylmethionine decarboxylase proenzyme, gene speH (APE_0639.1), UniProt Q9YED6, EC 4.1.1.50
  S-adenosyl-L-methionine + H(+) = S-adenosyl 3-(methylsulfanyl)propylamine + CO2 [RHEA:15981]
  Cofactors: pyruvate
  Evidence for the pathway: by sequence model

Pathway: S-adenosylmethioninamine biosynthesis (amine and polyamine biosynthesis) in Aeropyrum pernix (strain ATCC 700893 / DSM 11879 / JCM 9820 / NBRC 100138 / K1).
